Glycerophospholipid metabolism in Actinobacillus pleuropneumoniae serotype 3 (strain JL03)

Class: Membrane lipid metabolism

Member: Glycerol-3-phosphate dehydrogenase [NAD(P)+], gene gpsA (APJL_1536), UniProt B0BRA3, EC 1.1.1.94
  dihydroxyacetone phosphate + NADH + H(+) => sn-glycerol 3-phosphate + NAD(+) [RHEA:11092]
  dihydroxyacetone phosphate + NADPH + H(+) => sn-glycerol 3-phosphate + NADP(+) [RHEA:11096]
  Location: Cytoplasm
  Evidence for the pathway: by sequence model
